Reaction: 4,6-CH3(COO-)C-beta-D-Man-(1->4)-beta-GlcA-(1->2)-6-O-acetyl-alpha-D-Man-(1->3)-beta-D-Glc-(1->4)-alpha-D-Glc-PP-Und = xanthan + di-trans,octa-cis-undecaprenyl diphosphate
Not balanced or not checked.
Compounds:
- 4,6-CH3(COO-)C-beta-D-Man-(1->4)-beta-GlcA-(1->2)-6-O-acetyl-alpha-D-Man-(1->3)-beta-D-Glc-(1->4)-alpha-D-Glc-PP-Und (MNXM10150; metacycM:CPD-12783), C90H140O36P2, charge -4, SMILES C/C=C(/C)CC/C=C(/C)CC/C=C(/C)CC/C=C(/C)CC/C=C(/C)CC/C=C(/C)CC/C=C(/C)CC/C=C(/C)CC/C=C(\C)CC/C=C(\C)CC/C=C(\C)COP(=O)([O-])OP(=O)([O-])O[C@H]1O[C@H](CO)[C@@H](O[C@@H]2O[C@H](CO)[C@@H](O)[C@H](O[C@H]3O[C@H](COC(C)=O)[C@@H](O)[C@H](O)[C@@H]3O[C@@H]3O[C@H](C(=O)[O-])[C@@H](O[C@@H]4O[C@@H]5COC(C)(C(=O)[O-])O[C@H]5[C@H](O)[C@@H]4O)[C@H](O)[C@H]3O)[C@H]2O)[C@H](O)[C@H]1O
- xanthan (MNXM1104691; metacycM:Xanthan), C70H100O57*2, charge -4, SMILES [*][C@H]1[C@H](O[C@H]2O[C@H](COC(C)=O)[C@@H](O)[C@H](O)[C@@H]2O[C@@H]2O[C@H](C(=O)[O-])[C@@H](O[C@@H]3O[C@@H]4COC(C)(C(=O)[O-])O[C@H]4[C@H](O)[C@@H]3O)[C@H](O)[C@H]2O)[C@@H](O)[C@H](O[C@H]2[C@H](O)[C@@H](O)[C@@H](O[C@H]3[C@H](O[C@H]4O[C@H](COC(C)=O)[C@@H](O)[C@H](O)[C@@H]4O[C@@H]4O[C@H](C(=O)[O-])[C@@H](O[C@@H]5O[C@@H]6COC(C)(C(=O)[O-])O[C@H]6[C@H](O)[C@@H]5O)[C@H](O)[C@H]4O)[C@@H](O)[C@H](O[C@H]4[C@H](O)[C@@H](O)[C@@H]([*])O[C@@H]4CO)O[C@@H]3CO)O[C@@H]2CO)O[C@@H]1CO
- di-trans,octa-cis-undecaprenyl diphosphate (MNXM1364683; chebi:58405), C55H89O7P2, charge -3, SMILES CC(C)=CCC/C(C)=C/CC/C(C)=C/CC/C(C)=C\CC/C(C)=C\CC/C(C)=C\CC/C(C)=C\CC/C(C)=C\CC/C(C)=C\CC/C(C)=C\CC/C(C)=C\COP(=O)([O-])OP(=O)([O-])[O-]

The same reaction in each source database:
- MetaCyc: 4,6-CH3(COO-)C-beta-D-Man-(1->4)-beta-GlcA-(1->2)-6-O-acetyl-alpha-D-Man-(1->3)-beta-D-Glc-(1->4)-alpha-D-Glc-PP-Und => xanthan + di-trans,octa-cis-undecaprenyl diphosphate

Names: xanthan synthase

Source identifiers: MetaCyc RXN-11799
MetaNetX MNXR189277
